Mcph1 (MGI:MGI:2443308)
Organism: Mus musculus
Type: Gene Ontology causal activity model

Annotated activities:
- Mcph1 acts causally upstream of or within regulation of kinase activity [mutant phenotype: PMID 21737879]
- Mcph1 acts causally upstream of or within regulation of inflammatory response [mutant phenotype: PMID 23516444]
- Mcph1 acts causally upstream of or within protein localization to centrosome (occurs in neural stem cell; occurs in brain; primary input Cdk1) [mutant phenotype: PMID 21947081]
- Mcph1 acts causally upstream of or within regulation of centrosome cycle [mutant phenotype: PMID 21947081]
- Mcph1 acts causally upstream of or within establishment of mitotic spindle orientation (occurs in cerebral cortex; occurs in neural stem cell) [mutant phenotype: PMID 21947081]
- Mcph1 acts causally upstream of or within regulation of chromosome condensation [mutant phenotype: PMID 20169082]
- Mcph1 acts causally upstream of or within neuronal stem cell population maintenance (occurs in brain; acts on population of neural stem cell) [mutant phenotype: PMID 21947081]
- Mcph1 acts causally upstream of or within regulation of gene expression [mutant phenotype: PMID 21737879]
- Mcph1 acts causally upstream of or within cerebral cortex development (results in development of cerebral cortex) [mutant phenotype: PMID 21947081]
- Mcph1 acts causally upstream of or within bone development (results in development of cranium) [mutant phenotype: PMID 23516444]